VEGFA-VEGFR2 signaling (part 1 of 3)
Homo sapiens pathway, WikiPathways WP3888
Classified as: vascular endothelial growth factor signaling pathway; endothelial cell

Angiogenesis, the formation of new blood vessels from pre-existing vasculature, is central to a number of physiological conditions, from embryogenesis to wound healing in adults and is a hallmark of pathological conditions such as tumorigenesis [1-3]. Angiogenesis is mediated by the coordinated action of a variety of growth factors, metabolites and cell adhesion molecules in endothelial cells [4-6]. Vascular endothelial growth factor (VEGF) is the principal angiogenic growth factor modulating neovascularization [7].

The biological effect of VEGF is mediated through specific VEGF receptors on endothelial cell surface. VEGFs (VEGF-A, VEGF-B, VEGF-C and VEGF-D) interact with VEGF receptors such as VEGFR1, VEGFR2 and VEGFR3. Among them, VEGFA/VEGFR2 signaling appears to mediate cellular responses involved in angiogenesis prominently. Further, VEGF/VEGFR1 signaling, though weak, converges to VEGFR2 signaling pathway. VEGFA binding to VEGFR2 at the surface of endothelial cells leads to dimerization and auto-phosphorylation of specific tyrosine residues in the cytoplasmic domain of VEGFR2. It leads to activation of multiple downstream signaling cascades and promotes endothelial cell proliferation, migration, and tube formation relevant to angiogenesis [8]. VEGFR2 dependent activation of PI3K-AKT-mTOR signaling regulates cell survival, cell proliferation, anti-apoptotic and cell permeability functions [9]. Another important pathway of VEGF mediated cell proliferation appears to be through PLCγ-mediated activation of PKC and downstream induction of the ERK and other PKC-dependent pathways [10]. Endothelial cell migration is induced by VEGFA/VEGFR2 signaling through activation of p38MAPK (actin polymerization) and FAK (focal adhesion turnover) which is particularly important in directed migration. Phosphosite specificity towards downstream signalling has also been documented. Phosphosite mapping documented seven phosphosites in VEGFR2 receptor: Y1054, Y1214, Y801, Y1175, Y951, Y1059 and Y996. Phosphorylation of Y1214 and Y1054 regulates signaling events involved in cell migration. Y801 phosphorylation regulates cell survival. Y1175 regulates both cell proliferation and migration. Y951 and Y1059 phosphorylation regulates cell survival, cell migration and cell proliferation.

VEGFA/VEGFR2 signaling network compiles data available in the literature with respect to VEGFA signaling (especially VEGFA-165) through VEGFR2 in endothelial cells. The signaling events involving these proteins were derived from experimentally validated data involving multiple experimental techniques and approaches. Individual signaling events in VEGFR2 signaling networks leading to cell proliferation, migration and survival were identified and categorized into protein-protein interactions, enzyme-catalyzed events, activation/inhibition reactions, transport of protein across subcellular compartments, and gene regulation events. Signaling molecules involved in VEGFA/VEGFR2 signaling were categorized to enzymes, receptors and transcription factors and the contextual activation/deactivation of these molecules downstream to VEGFA/ VEGFR2 signaling, in modulating angiogenesis, is documented.

VEGFA dependent angiogenesis pathway map depicts the integration of signaling pathways regulating cell survival, cell migration, cell proliferation, cellular interactions downstream of VEGFA/VEGFR2 signaling relevant to angiogenesis, regulation of VEGFR2, phosphosite specificity of VEGFR2 towards downstream signaling, post-translational modifications, molecular function-based information, cross-talks among proteins in the canonical signaling modules and the information on the compartmentalization of proteins. The map of VEGFA/VEGFR2 signaling network is interactive to help investigators to add new information as it becomes available in the future for analysis or representation.

VEGFA dependent angiogenesis pathway map may please be cited as:
 
1. Abhinand, C. S., Raju, R., Soumya, S. J., Arya, P. S., and Sudhakaran, P. R. (2016). VEGF-A/VEGFR2 signaling network in endothelial cells relevant to angiogenesis. Journal of cell communication and signaling, 10(4), 347-354.

2. Sunitha, P., Raju, R., Sajil, C.K., Abhinand, C.S., Nair, A.S., Oommen, O.V., Sugunan, V.S.,  and Sudhakaran, P.R. (2019). Temporal VEGFA responsive genes in HUVECs: Gene signatures and potential ligands/receptors fine-tuning angiogenesis. Journal of Cell Communication and Signaling, 13, 561 - 571.

References

[1] Folkman J (1971). Tumor angiogenesis: therapeutic implications. N Engl J Med. 285:1182-1186. 

[2] Chatterjee S, Heukamp LC, Siobal M et al., 2013. Tumor VEGF: VEGFR2 autocrine feed-forward loop triggers angiogenesis in lung cancer. J Clin Invest. 123:1732-1740. 

[3] Shibuya M (2014). VEGF-VEGFR Signals in Health and Disease. BiomolTher (Seoul). 22:1-9. 

[4] Kumar VB, Binu S, Soumya SJ et al., 2014. Regulation of vascular endothelial growth factor by metabolic context of the cell. Glycoconj J. 31:427-434. 

[5] Kitazume S, Imamaki R, Ogawa K et al., 2014. Sweet role of platelet endothelial cell adhesion molecule in understanding angiogenesis. Glycobiology. 24:1260-1264. 

[6] Kunhiraman H, Edatt L, Thekkeveedu S et al., 2016. 2‐Deoxy Glucose Modulates Expression and Biological Activity of VEGF in a SIRT‐1 Dependent Mechanism. J Cell Biochem. 

[7] Lohela M, Bry M, Tammela T et al., 2009. VEGFs and receptors involved in angiogenesis versus lymphangiogenesis. Curr Opin Cell Biol. 21:154-165. 

[8] Koch S, Claesson-Welsh L, 2012. Signal transduction by vascular endothelial growth factor receptors. Cold Spring Harbor perspectives in medicine. 2(7):a006502. 

[9] Koch S, Tugues S, Li X et al., 2011. Signal transduction by vascular endothelial growth factor receptors. Biochem J.437:169-183.

[10] Simons M, Gordon E, Claesson-Welsh L. 2016. Mechanisms and regulation of endothelial VEGF receptor signalling. Nat Rev Mol Cell Biol.

Steps of the pathway:
- VEGFR2 (KDR) {Y1054, Y951, Y1214, Y1175, Y801, Y1059} -> FRS2 {P} (PMID 12154000)
- VEGFR2 (KDR) {Y1054, Y951, Y1214, Y1175, Y801, Y1059} -> NCK1 {P} (PMID 16966330)
- VEGFR2 (KDR) {Y1054, Y951, Y1214, Y1175, Y801, Y1059} -> PTK2B {Y402} (dashed line; PMID 12844492, 16760434)
- VEGFR2 (KDR) {Y1054, Y951, Y1214, Y1175, Y801, Y1059} -> FYN {P} (PMID 16966330)
- VEGFR2 (KDR) {Y1054, Y951, Y1214, Y1175, Y801, Y1059} -> CRK {P} (PMID 15051508)
- VEGFR2 (KDR) {Y1054, Y951, Y1214, Y1175, Y801, Y1059} -> RAP1B (dashed line; PMID 17993608)
- VEGFR2 (KDR) {Y1054, Y951, Y1214, Y1175, Y801, Y1059} -> (MAP2K3, MAP2K6 {P}) (dashed line; PMID 15371454, 11704645)
- FRS2 {P} -> CRK {P} (PMID 12154000)
- FRS2 {P} -> PRKCI (PMID 12154000)
- CRK {P} -> RAPGEF1 (PMID 15051508)
- RAPGEF1 -> (RAP1B, RAP1A {GTP}) (PMID 15051508)
- (RAP1B, RAP1A {GTP}) -> PTK2 {Y407, S732, Y861, Y576, Y397} (dashed line; PMID 18805968)
- NCK1 {P} -> FRS2 {P} (PMID 12154000)
- NCK1 {P} -> FYN {P} (PMID 16966330)
- NCK1 {P} -> PAK2 {P} (PMID 16966330, 11278553)
- FYN {P} -> PAK2 {P} (PMID 16966330)
- PAK2 {P} -> MAP2K3 (dashed line)
- MAP2K3 -> MAPK12 (PMID 15371454)
- MAP2K3 -> MAPK14 {P} (PMID 9393975, 15371454)
- MAPK14 {P} -> MAPKAPK2 {T334} (dashed line; PMID 15371454)
- MAPK14 {P} drives transcription or translation of PTGS2 (dashed line; PMID 16336951)
- MAPK14 {P} drives transcription or translation of PLAU (dashed line; PMID 15371454)
- MAPK14 {P} -> Focal adhesion assembly and cell migration (dashed line; PMID 9393975)
- MAPK14 {P} -> Vascular permeability (dashed line; PMID 12490545)
- MAPKAPK2 {T334} -> LIMK1 {S323} (PMID 16456544)
- MAPKAPK2 {T334} -> HSPB1 {S82, S15, S78} (PMID 22124154)
- LIMK1 {S323} -> ANXA1 {P} (PMID 20061392)
- LIMK1 {S323} -> CFL1 {S3} (PMID 16456544)
- ANXA1 {P} -> F-actin reorganization (dashed line; PMID 22773844)
- ANXA1 {P} -> EC Migration and Tube Formation (dashed line; PMID 20061392)
- CFL1 {S3} -> F-actin reorganization (dashed line; PMID 9393975)
- CFL1 {S3} -> Stress fibre formation (dashed line; PMID 9393975, 16456544)
- Stress fibre formation -> EC Migration and Tube Formation (dashed line; PMID 9393975)
- HSPB1 {S82, S15, S78} -> Stress fibre formation (dashed line; PMID 16456544, 18440775)
- PTK2B {Y402} -> PTK2 {Y407, S732, Y861, Y576, Y397} (dashed line; PMID 16760434)
- RAP1B -> ITGB5 (dashed line; PMID 21636859)
- RAP1B -> ITGB3 {Y773} (dashed line; PMID 21636859, 15051508)
- RAP1B -> CDH5 {P} (dashed line; PMID 29222111)
- RAP1B -> ITGB1 (dashed line; PMID 21636859)
- ITGB5 -> FLNB (PMID 20110358)
- FLNB -> VAV2 {Y172} (PMID 20110358)
- VAV2 {Y172} -> RAC1 {GTP} (dashed line; PMID 17686471, 28278510)
- RAC1 {GTP} -> PAK2 {P} (PMID 11525641)
- RAC1 {GTP} -> NCF1 {P} (PMID 12855698, 20844008)
- RAC1 {GTP} -> NCF2 (PMID 20844008)
- ITGB3 {Y773} -> VEGFR2 (KDR) {Y1054, Y951, Y1214, Y1175, Y801, Y1059} (dashed line; PMID 21636859)
- ITGB1 -> PLAUR (PMID 22287577)
- VEGFR2 (KDR) {Y1054, Y951, Y1214, Y1175, Y801, Y1059} -> CBL (PMID 17372230, 19050761)
- VEGFR2 (KDR) {Y1054, Y951, Y1214, Y1175, Y801, Y1059} -> SRC {Y530, Y419} (PMID 19050761)
- CBL -> PLCG1 {Ub, Y783} (Ubiquitination; PMID 17372230)
- SRC {Y530, Y419} -> PTK2 {Y407, S732, Y861, Y576, Y397} (PMID 11696015)
- SRC {Y530, Y419} -> CAV1 {Y14} (dashed line; PMID 12529448)
- SRC {Y530, Y419} -> (ITGAV, ITGB3 {Y773}) (PMID 25644401)
- SRC {Y530, Y419} -> PTPN6 (dashed line; Dephosphorylation; PMID 18377662)
- SRC {Y530, Y419} -> IQGAP1 {P} (PMID 19050761, 28278510)
- SRC {Y530, Y419} -> GAB1 {P} (dashed line; Dephosphorylation; PMID 18936167)
- SRC {Y530, Y419} -> SHB {P} (dashed line; PMID 15026417)
- SRC {Y530, Y419} -> VAV2 {Y172} (PMID 17686471)
- SRC {Y530, Y419} -> PFN1 {Y129} (dashed line; PMID 23000962)
- SRC {Y530, Y419} -> AKT1 {S473, T308} (dashed line; PMID 18180305, 18936167, 17908694)
- (ITGAV, ITGB3 {Y773}) -> PTK2B {Y402} (PMID 16760434)
- (ITGAV, ITGB3 {Y773}) -> HSP90AA1 (PMID 15247219, 11927607)
- HSP90AA1 -> ROCK1 {P} (dashed line; PMID 15247219, 16760434)
- HSP90AA1 -> NOS3 {S114, S1179} (PMID 9580552)
- ROCK1 {P} -> PTK2 {Y407, S732, Y861, Y576, Y397} (dashed line; PMID 15247219, 16760434)
- NOS3 {S114, S1179} -> NO (PMID 17303569)
- NO -> cGMP (dashed line; PMID 9461619, 8769777, 9169492)
- cGMP -> PRKG1 (dashed line; PMID 20813203)
- PRKG1 -> MAPK14 {P} (dashed line; PMID 9461619, 20813203)
- PRKG1 -> (MAPK1 {T185, Y187}, MAPK3 {T202, Y204}) (dashed line; PMID 9461619, 20813203)
- PRKG1 -> Angiogenesis (dashed line; PMID 9461619, 8769777, 9169492)
- (MAPK1 {T185, Y187}, MAPK3 {T202, Y204}) -> GJA1 {S255, S262, S279, S282, S368} (dashed line; PMID 26063728)
- (MAPK1 {T185, Y187}, MAPK3 {T202, Y204}) -> SHC1 {S36} (dashed line; PMID 15026417, 22101521)
- (MAPK1 {T185, Y187}, MAPK3 {T202, Y204}) -> MKNK1 {P} (dashed line; PMID 15919658)
- (MAPK1 {T185, Y187}, MAPK3 {T202, Y204}) -> PLA2G4A {P} (dashed line; PMID 9450544, 11171046, 15637071)
- (MAPK1 {T185, Y187}, MAPK3 {T202, Y204}) -> MAPK8 {Y185, T183} (dashed line; PMID 9756915)
- GJA1 {S255, S262, S279, S282, S368} <-> GJA1 {S279, S255, S262, S368, S282} (PMID 26063728, 15659776, 11228166, 26221892)
- MKNK1 {P} -> EIF4E {P} (PMID 15919658)
- MKNK1 {P} -> MKNK1 {P} (PMID 15919658)
- PLA2G4A {P} -> AA (PMID 9450544, 11171046)
- AA -> PGI2 (promoted by PTGS2 {S-nitrosyl}; dashed line; PMID 9450544, 11171046, 15637071)
- PTPN6 -> VEGFR2 (KDR) {Y1054, Y951, Y1214, Y1175, Y801, Y1059} (Dephosphorylation; PMID 18377662)
- VEGFR2 (KDR) {Y1054, Y951, Y1214, Y1175, Y801, Y1059} -> SHC2 (PMID 12214271)
- VEGFR2 (KDR) {Y1054, Y951, Y1214, Y1175, Y801, Y1059} -> CBL (PMID 17372230)
- VEGFR2 (KDR) {Y1054, Y951, Y1214, Y1175, Y801, Y1059} -> SHC1 (PMID 12214271, 28424170)
- VEGFR2 (KDR) {Y1054, Y951, Y1214, Y1175, Y801, Y1059} -> PLCG1 {Ub, Y783} (PMID 11387210, 12214271)
- VEGFR2 (KDR) {Y1054, Y951, Y1214, Y1175, Y801, Y1059} -> SHB {P} (PMID 15026417)
- VEGFR2 (KDR) {Y1054, Y951, Y1214, Y1175, Y801, Y1059} -> (PIK3R2, PIK3R1 {P}, PIK3CA) (PMID 11278468)
- SHC1 -> ROS (dashed line; PMID 22101521)
- ROS -> RAC1 {GTP} (dashed line; PMID 21653897)
- PLCG1 {Ub, Y783} -> (RAPTOR (RICTOR), MTOR, MLST8) (dashed line; PMID 24746698)
- (RAPTOR (RICTOR), MTOR, MLST8) -> (EIF2AK3, ERN1 {P}, ATF6) (dashed line; PMID 24746698)
- (EIF2AK3, ERN1 {P}, ATF6) -> EIF2A {S51} (dashed line; PMID 24746698)
- (EIF2AK3, ERN1 {P}, ATF6) drives transcription or translation of DNAJB9 (dashed line; PMID 24746698)
- SHB {P} -> PTK2 {Y407, S732, Y861, Y576, Y397} (dashed line; PMID 15026417)
- SHB {P} -> PIK3R1 {P} (dashed line; PMID 15026417)
- PTK2 {Y407, S732, Y861, Y576, Y397} -> (PIK3R2, PIK3R1 {P}, PIK3CA) (dashed line; PMID 11161716)
- IQGAP1 {P} -> RAC1 {GTP} (PMID 15217908)
- GAB1 {P} -> (PIK3R2, PIK3R1 {P}, PIK3CA) (PMID 16787925, 17178724)
- PFN1 {Y129} -> G-actin binding and actin polymerization (dashed line; PMID 23000962)
- AKT1 {S473, T308} -> MTOR (PMID 10048588, 25582201)
- AKT1 {S473, T308} -> GSK3B {S9} (PMID 17371830)
- AKT1 {S473, T308} -> NOS3 {S114, S1179} (PMID 17303569, 20463056, 19038867)
- AKT1 {S473, T308} -> AKT1S1 {T266} (PMID 23592840)
- AKT1 {S473, T308} <-> AKT1 {S473, T308} (PMID 17908694)
- AKT1 {S473, T308} -> BCL2L1 (dashed line; PMID 9804796, 10347193)
- AKT1S1 {T266} -| (MTOR, RAPTOR (RICTOR), MLST8) (PMID 23592840)
- (MTOR, RAPTOR (RICTOR), MLST8) -> RPS6KB1 {T412} (PMID 25582201, 24746698)
- RPS6KB1 {T412} -| (R1CTOR (RICTOR), MLST8, MAPKAP1, MTOR {S2448, S2481}) (dashed line; PMID 25582201)
- RPS6KB1 {T412} -> RPS6 {S235, S236} (PMID 23592840, 24746698)
- (R1CTOR (RICTOR), MLST8, MAPKAP1, MTOR {S2448, S2481}) -> AKT1 {S473, T308} (PMID 25582201)
- (R1CTOR (RICTOR), MLST8, MAPKAP1, MTOR {S2448, S2481}) -> PRKCA {S657} (PMID 25582201)
- AKT1 {S473, T308} -> MDM2 {P} (dashed line; PMID 30086460)
- AKT1 {S473, T308} -> FOXO1 {S256} (PMID 17908694, 17371830, 25956888)
- AKT1 {S473, T308} -> FOXO4 {S197} (dashed line; PMID 14656735)
- AKT1 {S473, T308} -> FOXO3 (dashed line; PMID 14656735)
- MDM2 {P} -> BIRC5 (dashed line; PMID 30086460)
- BIRC5 -> Endothelial cell survival (dashed line; PMID 30086460)
- FOXO1 {S256} <-> FOXO1 {S256} (PMID 17908694, 14656735)
- BCL2L1 -> Endothelial cell survival (dashed line; PMID 20507983, 10347193)
- VEGFR2 (KDR) {Y1054, Y951, Y1214, Y1175, Y801, Y1059} -> SH2D2A (PMID 22689825)
- SH2D2A -> SRC {Y530, Y419} (PMID 22689825)
- VEGFR2 (KDR) {Y1054, Y951, Y1214, Y1175, Y801, Y1059} -> (PIK3R2, PIK3R1 {P}, PIK3CA) (PMID 17303569, 11278468)
- ROCK1 {P} -> PTK2 {Y407, S732, Y861, Y576, Y397} (PMID 16760434)
- VEGFR2 (KDR) {Y1175, Ub, Y1214} -> VEGFR2 (KDR) [vesicle] (promoted by (HGS {Y334}, STAM); PMID 17004325)
- RAP1A {GTP} -> TCEB3 (ELOA) (PMID 15207703)
- RAP1A {GTP} -> (HDAC1, SMARCA2) (PMID 15207703)
- RAP1A {GTP} -> (FADD, FAF1, FAS, BIN1, TNFRSF10C, HSPA1A) (PMID 15207703)
- TCEB3 (ELOA) -> RNA elongation by RNA Pol II (dashed line; PMID 15207703)
- (HDAC1, SMARCA2) -> Regulation of chromatin remodelling (dashed line; PMID 15207703)
- (FADD, FAF1, FAS, BIN1, TNFRSF10C, HSPA1A) -> Regulation of cell survival (dashed line; PMID 15207703)
- MAPK8 {Y185, T183} -> (NFATC2 {deP}, NFATC1) (PMID 15184502)
- MAPK1 {Y187, T185} -> ERG {S215} (dashed line; PMID 23830865)
- MAPK1 {Y187, T185} -> ETS1 {T38, S41, Ac} (PMID 20432469)
- ERG {S215} drives transcription or translation of NOTCH4 (PMID 23830865, 28536097)
- ETS1 {T38, S41, Ac} -> BRD4 (PMID 28851877)
- BRD4 drives transcription or translation of EGR3 (PMID 28851877)
- BRD4 drives transcription or translation of MMP10 (PMID 23830865)
- FLT1 {Y1169, Y794, Y1213, Y1333} -> (PLCG1 {Ub, Y783}, PLCB3 {S537, S1105}) (PMID 9398617, 9299537)
- (PLCG1 {Ub, Y783}, PLCB3 {S537, S1105}) -> CBL (PMID 17372230)
- (PLCG1 {Ub, Y783}, PLCB3 {S537, S1105}) -> PIP2 (PMID 17658244)
- PIP2 -> DAG (PMID 17658244)
- PIP2 -> IP3 (PMID 17658244)
- DAG -> (PRKCZ, PRKCB, PRKCA {S657}, PRKCD, PRKCE) (dashed line; PMID 10327068)
- (PRKCZ, PRKCB, PRKCA {S657}, PRKCD, PRKCE) -> GJA1 {S255, S262, S279, S282, S368} (dashed line; PMID 26063728)
- (PRKCZ, PRKCB, PRKCA {S657}, PRKCD, PRKCE) -> FLNB {K1147} (dashed line; PMID 23401860)
- (PRKCZ, PRKCB, PRKCA {S657}, PRKCD, PRKCE) -> NFKBIA {P} (dashed line; PMID 15308628)
- (PRKCZ, PRKCB, PRKCA {S657}, PRKCD, PRKCE) drives transcription or translation of MEF2C (dashed line; PMID 18450586)
- FLNB {K1147} -> HDAC7 {S194, S479, S397} (PMID 23401860)
- NFKBIA {P} -> RELA (PMID 15308628)
- IP3 -> ITPR1 (KCNC3) [endoplasmic reticulum] (PMID 17658244)
- ITPR1 (KCNC3) [endoplasmic reticulum] -> Ca2+ (dashed line; PMID 15920022)
- FLT1 {Y1169, Y794, Y1213, Y1333} -> RACK1 (PMID 21212275)
- FLT1 {Y1169, Y794, Y1213, Y1333} -> GRB2 {P} (PMID 9722576)
- FLT1 {Y1169, Y794, Y1213, Y1333} -> PTPN11 (PMID 9722576)
- FLT1 {Y1169, Y794, Y1213, Y1333} -> PIK3R1 {P} (PMID 7657594, 11513746)
- RACK1 -> (PIK3R2, PIK3R1 {P}, PIK3CA) (dashed line; PMID 21212275)
- GRB2 {P} -> GAB1 {P} (PMID 16787925, 17178724)
- PTPN11 -> GAB1 {P} (PMID 17178724)
- FLT1 {Y1169, Y794, Y1213, Y1333} -> NCK1 {P} (PMID 9722576)
- FLT1 {Y1169, Y794, Y1213, Y1333} -> CRK {P} (PMID 9722576)
- VEGFA -> VEGFR2 (KDR) {Y1059, Y1175, Y1054, Y951, MeK1041, Y996, Y1214} (PMID 23851566)
- VEGFR2 (KDR) {Y1059, Y1175, Y1054, Y951, MeK1041, Y996, Y1214} -> SRC {Y530, Y419} (PMID 12529448)
- VEGFR2 (KDR) {Y1059, Y1175, Y1054, Y951, MeK1041, Y996, Y1214} -> CDH5 (PMID 18180305)
- VEGFR2 (KDR) {Y1059, Y1175, Y1054, Y951, MeK1041, Y996, Y1214} -> RHOA {GTP} (dashed line; PMID 20400538, 16627366, 12588761, 17686471, 12244099)
- VEGFR2 (KDR) {Y1059, Y1175, Y1054, Y951, MeK1041, Y996, Y1214} -> STAT1 {P} (PMID 10961983, 18981713)
- CDH5 -> PTPN11 (PMID 18180305)
- CDH5 -> CTNNB1 {Y142} (PMID 22264731)
- CDH5 -> CSK (PMID 18180305)
- CSK -| SRC {Y530, Y419} (PMID 18180305)
- RHOA {GTP} -> ROCK1 {P} (dashed line; PMID 20400538, 16627366)
- ENG -> VEGFR2 (KDR) {Y1054, Y951, Y1214, Y1175, Y801, Y1059} (PMID 29401587)
- VEGFR2 (KDR) {Y1054, Y951, Y1214, Y1175, Y801, Y1059} -> (ADAM9, ADAM10) (dashed line; PMID 29880492)
- VEGFR2 (KDR) {Y1054, Y951, Y1214, Y1175, Y801, Y1059} -> Stimulation of tip cell filopodia (dashed line)
- VEGFR2 (KDR) {Y1054, Y951, Y1214, Y1175, Y801, Y1059} -> (ITGAV, ITGB3 {Y773}) (promoted by PTPRZ1; PMID 15247219, 25644401)
- VEGFR2 (KDR) {Y1054, Y951, Y1214, Y1175, Y801, Y1059} -> S1PR1 (PMID 15247219, 20413783)
- VEGFR2 (KDR) {Y1054, Y951, Y1214, Y1175, Y801, Y1059} -> NRP1 (INPP4B) (PMID 18723443)
- VEGFR2 (KDR) {Y1054, Y951, Y1214, Y1175, Y801, Y1059} -> MMP2 (dashed line; PMID 14525763)
- VEGFR2 (KDR) {Y1054, Y951, Y1214, Y1175, Y801, Y1059} -> FLT1 {Y1169, Y794, Y1213, Y1333} (PMID 25387128)
- VEGFR2 (KDR) {Y1054, Y951, Y1214, Y1175, Y801, Y1059} -> AFDN (PMID 15247219, 20413783)
- VEGFR2 (KDR) {Y1054, Y951, Y1214, Y1175, Y801, Y1059} -> PTPN6 (PMID 28183800)
- VEGFR2 (KDR) {Y1054, Y951, Y1214, Y1175, Y801, Y1059} -> KL (PMID 20966350)
- VEGFR2 (KDR) {Y1054, Y951, Y1214, Y1175, Y801, Y1059} -> SCUBE2 (PMID 29545238)
- VEGFR2 (KDR) {Y1054, Y951, Y1214, Y1175, Y801, Y1059} -> SLC7A1 (dashed line; PMID 28478454)
- VEGFR2 (KDR) {Y1054, Y951, Y1214, Y1175, Y801, Y1059} -> TRPC3 (dashed line; PMID 28535874)
- VEGFR2 (KDR) {Y1054, Y951, Y1214, Y1175, Y801, Y1059} -> DOK1 {P} (PMID 10688886)
- VEGFR2 (KDR) {Y1054, Y951, Y1214, Y1175, Y801, Y1059} -> GRB10 {P} (PMID 11494124)
- VEGFR2 (KDR) {Y1054, Y951, Y1214, Y1175, Y801, Y1059} -> RCAN1 (PMID 28271280)
- VEGFR2 (KDR) {Y1054, Y951, Y1214, Y1175, Y801, Y1059} -> GRB2 {P} (PMID 17178724, 16966330)
- VEGFR2 (KDR) {Y1054, Y951, Y1214, Y1175, Y801, Y1059} -> CAV1 {Y14} (PMID 12529448)
- VEGFR2 (KDR) {Y1054, Y951, Y1214, Y1175, Y801, Y1059} -> FGD5 (PMID 29051140, 28927665)
- VEGFR2 (KDR) {Y1054, Y951, Y1214, Y1175, Y801, Y1059} -> HSP90AA1 (PMID 15247219)
- VEGFR2 (KDR) {Y1054, Y951, Y1214, Y1175, Y801, Y1059} -> ARHGEF15 (dashed line; PMID 23029280)
- VEGFR2 (KDR) {Y1054, Y951, Y1214, Y1175, Y801, Y1059} -> FLNB (PMID 20110358, 23401860)
- VEGFR2 (KDR) {Y1054, Y951, Y1214, Y1175, Y801, Y1059} -> PLCB3 {S537, S1105} (dashed line; PMID 19295129)
- VEGFR2 (KDR) {Y1054, Y951, Y1214, Y1175, Y801, Y1059} -> EZR (dashed line; PMID 19038867)
- VEGFR2 (KDR) {Y1054, Y951, Y1214, Y1175, Y801, Y1059} -> SRC {Y530, Y419} (dashed line; PMID 12529448)
- VEGFR2 (KDR) {Y1054, Y951, Y1214, Y1175, Y801, Y1059} -> IQGAP1 {P} (PMID 15217908)
- VEGFR2 (KDR) {Y1054, Y951, Y1214, Y1175, Y801, Y1059} -> (PRKD2, PRKD1 {S910, S742, S738}) (dashed line; PMID 18332134)
- VEGFR2 (KDR) {Y1054, Y951, Y1214, Y1175, Y801, Y1059} -> ROCK1 {P} (dashed line; PMID 15247219, 16760434)
- VEGFR2 (KDR) {Y1054, Y951, Y1214, Y1175, Y801, Y1059} -> PFN1 {Y129} (dashed line; PMID 23000962)
- VEGFR2 (KDR) {Y1054, Y951, Y1214, Y1175, Y801, Y1059} -> RHOJ {GTP} (dashed line; PMID 23029280)
- VEGFR2 (KDR) {Y1054, Y951, Y1214, Y1175, Y801, Y1059} -> MYH9 (dashed line; PMID 16403913)
- VEGFR2 (KDR) {Y1054, Y951, Y1214, Y1175, Y801, Y1059} -> (R1CTOR (RICTOR), MLST8, MAPKAP1, MTOR {S2448, S2481}) (dashed line; PMID 25582201)
- VEGFR2 (KDR) {Y1054, Y951, Y1214, Y1175, Y801, Y1059} -> MAP3K5 {S83} (dashed line; PMID 22592917)
- VEGFR2 (KDR) {Y1054, Y951, Y1214, Y1175, Y801, Y1059} -> RHOC {GTP} (dashed line; PMID 26136364)
- VEGFR2 (KDR) {Y1054, Y951, Y1214, Y1175, Y801, Y1059} -> ONOO- + NAADP + ROS + LDB2 (dashed line)
- VEGFR2 (KDR) {Y1054, Y951, Y1214, Y1175, Y801, Y1059} -> ACP1 {S-glutathionylation} (PMID 23718729)
- S1PR1 -> RAP1B (dashed line; PMID 20413783)
- NRP1 (INPP4B) -> RHOA {GTP} (dashed line; PMID 20400538, 16627366, 12588761, 17686471, 12244099, 14514674)
- MMP2 cleaves PLAU (PMID 14525763)
- PLAU -> PLAU
- KL -> TRPC1 (PMID 20966350)
- TRPC1 -> ITPR1 (KCNC3) (PMID 15920022)
- SCUBE2 -| VEGFR2 (KDR) {Y1059, Y1175, Y1054, Y951, MeK1041, Y996, Y1214} (dashed line; PMID 29545238)
- TRPC3 -> PRKCB (dashed line; PMID 28535874)
- PRKCB -> OCLN {Ub, S490} (Ubiquitination; PMID 19478092, 22438576, 17065532)
- PRKCB -> SPHK1 (PBK) {P} (PMID 12391145)
- SPHK1 (PBK) {P} -> HRAS {GTP} (dashed line; PMID 12391145)
- SPHK1 (PBK) {P} -> (PIK3R2, PIK3R1 {P}, PIK3CA) (dashed line; PMID 21148427)
- HRAS {GTP} -> RAF1 {P} (PMID 17658244)
- RAF1 {P} -> MAP2K1 {S218, S222} (PMID 26136364)
- MAP2K1 {S218, S222} -> RHOC {GTP} (dashed line; PMID 26136364)
- MAP2K1 {S218, S222} -> (MAPK1 {T185, Y187}, MAPK3 {T202, Y204}) (PMID 26136364, 10048588)
- RHOC {GTP} -| MYL2 {S20, T19} (dashed line; PMID 26136364)
- RHOC {GTP} -> MAPK1 {T185, Y187} (dashed line; PMID 26136364)
- RHOC {GTP} drives transcription or translation of CTNNB1 (dashed line; PMID 26136364)
- MYL2 {S20, T19} -> Endothelial cell contraction at high VEGFA levels (dashed line; PMID 16679383)
- FGD5 -> PIK3R1 {P} (dashed line; PMID 29051140)
- ARHGEF15 -| RHOJ {GTP} (PMID 23029280)
- ARHGEF15 -> CDC42 {GTP} (dashed line; PMID 23029280)
- CDC42 {GTP} -> MAP2K6 {P} (dashed line; PMID 14724572)
- CDC42 {GTP} -> GSK3B {S9} (dashed line; PMID 14724572)
- PLCB3 {S537, S1105} -> PRKCE (dashed line; PMID 19295129)
- PRKCE -> CDC42 {GTP} (dashed line; PMID 19295129)
- EZR -> CAPN2 (PMID 19038867)
- CAPN2 -> (PIK3R2, PIK3R1 {P}, PIK3CA) (dashed line; PMID 19038867)
- (PRKD2, PRKD1 {S910, S742, S738}) -> HSPB1 {S82, S15, S78} (PMID 18440775)
- (PRKD2, PRKD1 {S910, S742, S738}) -> (MAPK1 {T185, Y187}, MAPK3 {T202, Y204}) (dashed line; PMID 16006559)
- (PRKD2, PRKD1 {S910, S742, S738}) -> HDAC7 {S479, S397, S194} (dashed line)
- (PRKD2, PRKD1 {S910, S742, S738}) -> (HDAC5 {S259, S498}, HDAC7 {S479, S397, S194}, HDAC9 {S254, S245}, HDAC4 {S467, S 246}) (dashed line; PMID 18332134)
- HDAC7 {S479, S397, S194} <-> HDAC7 {S194, S479, S397} (PMID 18617643, 18509061, 23401860)
- (HDAC5 {S259, S498}, HDAC7 {S479, S397, S194}, HDAC9 {S254, S245}, HDAC4 {S467, S 246}) -| MEF2C (with Early endosomes [vesicle], VEGFA; PMID 18617643, 18509061, 23401860, 12714333)
- MEF2C drives transcription or translation of (RCAN2, MMP10, MMP14, NUR4A1 (NR4A1)) (PMID 18617643, 18509061, 23401860, 18450586)
- (RCAN2, MMP10, MMP14, NUR4A1 (NR4A1)) -> EC proliferation, migration, tube formation and angiogenesis (dashed line; PMID 18617643, 18509061, 23401860)
- MYH9 -> NCL (NUCLEOLIN) (PMID 16403913)
- NCL (NUCLEOLIN) -> NCL (NUCLEOLIN) (promoted by MYH9; PMID 16403913)
- MAP3K5 {S83} -> MAP2K4 {T261} (dashed line; PMID 22592917)
- ONOO- -> ACP1 {S-glutathionylation} (dashed line; PMID 23718729)
- ACP1 {S-glutathionylation} -> PTK2 {Y407, S732, Y861, Y576, Y397} (dashed line; PMID 23718729, 22854047)
- PTK2 {Y407, S732, Y861, Y576, Y397} -> CTNNB1 {Y142} (PMID 22264731)
- PTK2 {Y407, S732, Y861, Y576, Y397} -> ITGB5 (PMID 11927607, 12844492)
- PTK2 {Y407, S732, Y861, Y576, Y397} -> CDH5 (PMID 22264731)
- PTK2 {Y407, S732, Y861, Y576, Y397} -> PAK2 {P} (PMID 11278553)
- PTK2 {Y407, S732, Y861, Y576, Y397} -> PXN {pY} (PMID 15247219)
- PTK2 {Y407, S732, Y861, Y576, Y397} -> VCL {S346} (PMID 15247219)
- FGA -> VEGFA (PMID 11090059)
- VEGFA -> NRP1 (INPP4B) (PMID 21653826, 29880492)
- VEGFA -> PTPRZ1 (PMID 25644401)
- PTPRZ1 -> SRC {Y530, Y419} (PMID 25644401)
- SRC {Y530, Y419} -> VEGFR2 (KDR) {Y1054, Y951, Y1214, Y1175, Y801, Y1059} (PMID 19050761)
- PGF -> VEGFA (PMID 12086892)
- GPC1 -> VEGFA (PMID 10196157)
- IGFBP7 -> VEGFA (PMID 12407018)
- ADAMTS1 -> VEGFA (PMID 12716911)
- CTGF (CCN2) -> VEGFA (PMID 11744618)
- TNXB -> VEGFA (PMID 11122379)
- MMRN2 -> VEGFA (PMID 26655500)
- ADAM10 cleaves NRP1 (INPP4B) (this step inhibits VEGFR2 (KDR) {Y1054, Y951, Y1214, Y1175, Y801, Y1059}; PMID 29880492)
- (ITGB1, ITGAV, PLAUR, PLAU) -> (ITGAV, ITGB1, PLAUR, PLAU) (PMID 22287577, 23076213, 15131009)
- (ITGAV, ITGB1, PLAUR, PLAU) -> Cell migration and invasion (dashed line; PMID 22287577)
- SDCBP -> VEGFR2 (KDR) {Y1175, Ub, Y1214} (PMID 28418925)
- VEGFR2 (KDR) {Y1175, Ub, Y1214} -> NRP1 (INPP4B) (PMID 18723443)
- VEGFR2 (KDR) {Y1175, Ub, Y1214} -> CAV1 {Y14} (PMID 12529448)
- VEGFR2 (KDR) {Y1175, Ub, Y1214} -> SRC {Y527, Y416} (dashed line; PMID 17060906)
- VEGFR2 (KDR) {Y1175, Ub, Y1214} -> VEGFR2 (KDR) {Ub, Y1175, Y1214} [vesicle] (promoted by ARF6; PMID 16893970, 1569)
- NRP1 (INPP4B) -> NRP1 (INPP4B) [vesicle] (PMID 18723443)
- SRC {Y527, Y416} -> CAV1 {Y14} (PMID 12529448)
- SRC {Y527, Y416} -> VAV2 {Y172} (PMID 17060906, 17686471)
- VAV2 {Y172} -> RAC1 {GTP} (dashed line; PMID 17060906)
- RAC1 {GTP} -> PAK2 {P} (PMID 17060906, 17686471, 11525641)
- PAK2 {P} -> CDH5 {S665} (PMID 17060906)
- CDH5 {S665} -> VEGFR2 (KDR) {Y1175, Ub, Y1214} (PMID 16893970)
- VEGFR2 (KDR) {Ub, Y1175, Y1214} [vesicle] -> VEGFR2 (KDR) [vesicle] (dashed line)
- VEGFR2 (KDR) {Ub, Y1175, Y1214} [vesicle] -> (MAP2K1 {S222, S218}, MAP2K2) (dashed line; PMID 23341459)
- VEGFR2 (KDR) {Ub, Y1175, Y1214} [vesicle] -> AKT1 {S473, T308} (dashed line)
- VEGFR2 (KDR) {Ub, Y1175, Y1214} [vesicle] -> PLCG1 {Y783} (dashed line; PMID 23718729)
- (MAP2K1 {S222, S218}, MAP2K2) -> (MAPK3 {T183}, MAPK1 {Y185}) (PMID 23341459)
- Ca2+ -> Ca2+ (dashed line; PMID 21873429)
- Ca2+ -> PRKCA {S657} (dashed line; PMID 21873429)
- PRKCA {S657} -> PRKD1 {S910, S742, S738} (dashed line; PMID 18332134, 16006559)
- PRKCA {S657} -> SHC1 {S36} (dashed line; PMID 22101521, 28424170)
- Ca2+ -> Ca2+ (dashed line; PMID 20966350)
- (HGS, EPS15, EPN1, OCLN {Ub, S490}, ITCH) -> OCLN {Ub, S490} (Ubiquitination; PMID 19478092, 26221892)
- OCLN {Ub, S490} -> Occludin internalization and proteosomal degradation (dashed line; Ubiquitination; PMID 19478092)
- Arginine -> SLC7A1 (dashed line; PMID 28478454)
- NRP2 -> ABL1 {P} (PMID 28289053)
- (EPS15, EPN1) -> OCLN {Ub, S490} (Ubiquitination; PMID 19478092)
- ITCH -> OCLN {Ub, S490} (Ubiquitination; PMID 19478092)
- HGS -> OCLN {Ub, S490} (Ubiquitination; PMID 19478092)
- Na+ -> Na+ (dashed line; PMID 21873429)
- PM <-> EN
- GIPC1 -> MYO6 (PMID 20434959)
- CTNND1 {S268, S252} -> CDH5 {S665} (PMID 17060906)
- (CDH5 {S665}, CTNND1 {S268, S252}, CTNNB1, CTNNA1 {S453}, ARRB2) -> (CDH5 {S655}, CTNND1, CTNNB1, ARRB2) (PMID 17060906)
- PTPRJ -> SRC {Y530, Y419} (Dephosphorylation; PMID 18936167, 12771128)
- CLTC -> VEGFR2 (KDR) {Y1175, Ub, Y1214} (dashed line)
- ARRB2 -> CDH5 {S665} (PMID 17060906)
- ARRB2 -> CTNNA1 {S453} (PMID 17060906)
- PTPN1 -> VEGFR2 (KDR) {Y1054, Y951, Y1214, Y1175, Y801, Y1059} (Dephosphorylation; PMID 20434959, 18451337)
- PTPN1 -> BCAR1 {P} (Dephosphorylation; PMID 27052191)
- BCAR1 {P} -> RAPGEF1 (PMID 15051508)
- BCAR1 {P} -> IQGAP1 {P} (PMID 28007913)
- BCAR1 {P} -> CDC42BPB (PMID 28007913)
- PTPN9 -> VEGFR2 (KDR) {Y1054, Y951, Y1214, Y1175, Y801, Y1059} (Dephosphorylation; PMID 22763125)
- (CDH5, CTNNB1 {Y142}) -> Adherens junction disassembly (dashed line; PMID 22264731)
- FHL2 -> SPHK1 (PBK) {P} (PMID 19325137)
- RAB4A [vesicle] -> VEGFR2 recycling (dashed line; PMID 24785348)
- MLLT4 (AFDN) -> RAP1A {GTP} (PMID 20413783)
- MLLT4 (AFDN) -> RAC1 {GTP} (dashed line; PMID 20413783)
- RAP1A {GTP} -> ITGB3 {Y773} (dashed line; PMID 15051508)
- PRKCD -> RAF1 {P} (PMID 10327068, 11171046, 15919658)
- BMX -> RAP1A {GTP} (PMID 15207703)
- CTNND1 [vesicle] -> CDH5 {S655} [vesicle] (PMID 17060906)
- CDH5 {S655} [vesicle] -> VE Cadherin recycling (dashed line; PMID 17060906)
- vesicle -> vesicle (dashed line; PMID 24785348)
- vesicle -> vesicle (dashed line; PMID 21586748)
- vesicle -> VEGFR2 recycling (dashed line; PMID 21586748)
- ARF6 -> RAC1 {GTP} (dashed line; PMID 1569)
- ARRB2 [vesicle] -> CDH5 {S655} [vesicle] (PMID 17060906)
- FBXW11 [vesicle] -> VEGFR2 (KDR) {Ub, Y1175, Y1214} [vesicle]
- (ROCK2, ROCK1 {P}) -> Regulation of endothelial cell sprouting (dashed line; PMID 19181962)
- ROCK2 -> Stress fibre formation (dashed line; PMID 14724572)
- ROCK2 -> MYL2 {S20, T19} (dashed line; PMID 16627366)
- PAK1 {P} -> NCF1 {P} (dashed line; PMID 12855698)
- PAK1 {P} -> MAPK8 {Y185, T183} (dashed line; PMID 19325137)
- WASF1 -> NCF1 {P} (PMID 12855698)
- PIP2 -> PIP3 (promoted by PIK3CA)
- PIP3 -> PDPK1 {S241} (dashed line)
- PDPK1 {S241} -> AKT1 {S473, T308} (PMID 17303569, 17371830)
- MTOR {S2448, S2481} -> NRDG1 (NDRG1) {T345} (dashed line; PMID 25582201, 23592840)
- Ca2+ -> SLC8A1 (dashed line; PMID 21873429)
- Ca2+ -> CAMKK2 (dashed line; PMID 20129920, 17276402)
- Ca2+ -> PLA2G4A {P} (dashed line; PMID 11171046)
- SLC8A1 -> (MAPK1 {T185, Y187}, MAPK3 {T202, Y204}) (dashed line; PMID 21873429)
- CAMKK2 -> PRKAA1 {T183} (dashed line; PMID 20129920, 17276402)
- CAMKK2 drives transcription or translation of MEF2C (dashed line; PMID 18450586)
- Ca2+ -> MYL2 {S20, T19} (dashed line; PMID 16679383)
- Ca2+ -> CAPN2 (dashed line; PMID 16484616)
- CAPN2 -> Cell motility and tube formation (dashed line; PMID 16484616)
- ROS -> SRC {Y530, Y419} (dashed line; PMID 22145046, 17908694)
- ROS -> PTK2 {Y407, S732, Y861, Y576, Y397} (dashed line; PMID 17908694)
- ROS -> AKT1 {S473, T308} (dashed line; PMID 17908694)
- ROS -> MAPK14 {P} (dashed line; PMID 17908694)
- ROS -> Directed Cell migration (dashed line; PMID 15217908)
- NAADP -> Ca2+ (dashed line; PMID 25331892)
- ATP -> ADP + H+ (PMID 25331892)
- (PRKAA1 {T183}, PRKAA2) -> NOS3 {S114, S1179} (dashed line; PMID 19038867)
- (PRKAA1 {T183}, PRKAA2) -> ACACA {P} (dashed line; PMID 20129920, 17519230)
- (PRKAA1 {T183}, PRKAA2) drives transcription or translation of CYP2C8 (dashed line; PMID 18787075)
- CYP2C8 -> Epoxyeicosatrienoic acid regioisomers (dashed line; PMID 18787075)
- Epoxyeicosatrienoic acid regioisomers -> Angiogenesis (dashed line; PMID 18787075, 20129920)
- TXNIP -> ACP1 {S-glutathionylation} (dashed line; PMID 23718729)
- TXNIP -| TXN (PMID 23718729)
- STAT3 {P} <-> STAT1 {P} (PMID 10961983)
- Ca2+ -> Ca2+ (dashed line; PMID 25331892)
- Ca2+ -> PTK2 {Y407, S732, Y861, Y576, Y397} (dashed line; PMID 25331892)
- MAP2K7 {P} -> MAPK8 {Y185, T183} (PMID 22592917)
- (MAPK12, MAPK14 {P}) -> MAPKAPK5 {T182} (PMID 22124154)
- (MAPK12, MAPK14 {P}) -> RPS6KA5 {P} (PMID 16479592)
- (MAPK12, MAPK14 {P}) -> MEF2C (dashed line; PMID 18450586)
- MAPKAPK5 {T182} -> PTK2 {Y407, S732, Y861, Y576, Y397} (dashed line; PMID 22124154)